EC 3.6.3.6: H+-exporting ATPase (BRENDA)
Reaction: ATP + H2O + H+/in = ADP + phosphate + H+/out
Class: Hydrolases > Acting on acid anhydrides > Acting on acid anhydrides to catalyse transmembrane movement of substances
Synonyms: AHA1, AHA2, ATP phosphohydrolase, auto-inhibited H+-ATPase isoform 2, EC 3.6.1.3, EC 3.6.1.35, H+-ATPase, HA1, HA10, HA2, HA3, HA4, HA5, HA6, HA7, HA8, HA9, LDH1A protein, LDH1B protein, non-penultimate threonine-containing H+-ATPase, P-ATPase proton pump, P-type ATPase, P-type H+-ATPase, P3A H+-ATPase, PAT2, PCA1, penultimate threonine-containing H+-ATPase, plasma membrane ATPase, plasma membrane H*-ATPase pump, plasma membrane H+-ATPase, plasma membrane H+-ATPase isoform 2, plasma membrane H+-ATPase LHA1, plasma membrane H+-ATPase LHA2, plasma membrane H+-ATPase LHA3, plasma membrane P-type H+-ATPase, plasma membrane V-ATPase, plasma membrane vacuolar H+-ATPase, PM H+-ATPase, PM proton pump, PMA1, Pma1p, PMA2, Proton pump, Proton pump 10, Proton pump 11, proton-translocating ATPase, TbHA1, TbHA2, TbHA3, V-ATPase, vacuolar ATPase, vacuolar H+-ATPase, vacuolar proton-translocating ATPase, vacuolar-type ATPase, vacuolar-type H+-ATPase, Vha2, yeast plasma membrane ATPase, yeast plasma membrane H+-ATPase